pirimiphos-ethyl
Homo sapiens, Comparative Toxicogenomics Database, MeSH C001976

Pirimiphos-ethyl metabolite results in decreased activity of protein:
- ACHE (PMID 33844597)

Pirimiphos-ethyl metabolite affects the activity of protein:
- TP53 (PMID 35435491)
